Kinetic measurements of one enzymatic reaction
Plasmodium falciparum: protein acetyllysine N-acetyltransferase (EC 2.3.1.286), Sir2A (Q8IE47), PF3D7_1105000 (Q8IIV2). Source: Plasmodium falciparum Sir2 is an NAD+-dependent deacetylase and an acetyllysine-dependent and acetyllysine-independent NAD+ glycohydrolase (PMID 18729382).
  forward direction; rate law Michaelis-Menten; recombinant; 30 °C; concentration(NAD+) 0.0004 M, kcat 0.00035 ± 2e-05 s^-1, Km(acetylated Histone H4-peptide) 0.000176 ± 2.3e-05 M, concentration(unknown compound) 3e-06 M, concentration(acetylated Histone H4-peptide) 0 to 0.0005 M

Reaction: NAD+ + H2O + acetylated Histone H4-peptide <-> Nicotinamide + deacetylated Histone H4-peptide + O-Acetyl-ADP-ribose (SABIO-RK)